RHEA:15149: pyridoxal 5'-phosphate synthase (part 2 of 2)

Enzyme classification: EC 1.4.3.5, pyridoxal 5'-phosphate synthase
Equation: pyridoxine 5'-phosphate + O2 = pyridoxal 5'-phosphate + H2O2
Left side:
- pyridoxine 5'-phosphate [pyridoxine 5'-phosphate(2−)]: CHEBI:58589; formula C8H10NO6P, charge -2; SMILES Cc1ncc(COP(=O)([O-])[O-])c(CO)c1O
- O2 [dioxygen]: CHEBI:15379; formula O2, charge 0; SMILES O=O
Right side:
- pyridoxal 5'-phosphate [pyridoxal 5'-phosphate(2−)]: CHEBI:597326; formula C8H8NO6P, charge -2; SMILES Cc1ncc(COP(=O)([O-])[O-])c(C=O)c1O
- H2O2 [hydrogen peroxide]: CHEBI:16240; formula H2O2, charge 0; SMILES OO
Reaction SMILES (left to right): CC1=C(O)C(CO)=C(COP(=O)([O-])[O-])C=N1.O=O>>[H]C(=O)C1=C(COP(=O)([O-])[O-])C=NC(C)=C1O.[H]OO[H]
Status: approved, chemically balanced.
Gene Ontology function: GO:0004733 pyridoxamine phosphate oxidase activity
Cross-references: EcoCyc PNPOXI-RXN; MetaCyc PNPOXI-RXN; Reactome R-HSA-965019.2; KEGG R00278
Comment: Published in: "Identification of a second pyridoxine (pyridoxamine) 50-phosphate oxidase in Arabidopsis thaliana." Sang Y., Goertzen L.R., Tzou Y.-M., Locy R.D., Singh N.K. Acta Physiol. Plant. 33:559-566(2011)

- Methylibium petroleiphilum (strain ATCC BAA-1232 / LMG 22953 / PM1): pdxH, Pyridoxine/pyridoxamine 5'-phosphate oxidase (A2SJZ5; by sequence model)
- Microcystis aeruginosa (strain NIES-843 / IAM M-2473): pdxH, Pyridoxine/pyridoxamine 5'-phosphate oxidase (B0JI39; by sequence model)
- Mus musculus (Mouse): Pnpo, Pyridoxine-5'-phosphate oxidase (Q91XF0; physiological direction left-to-right; by similarity)
- Mycobacterium avium (strain 104): pdxH, Pyridoxine/pyridoxamine 5'-phosphate oxidase (A0QBI8; by sequence model)
- Mycobacterium bovis (strain ATCC BAA-935 / AF2122/97): pdxH, Pyridoxine/pyridoxamine 5'-phosphate oxidase (P65683; by sequence model)
- Mycobacterium bovis (strain BCG / Pasteur 1173P2): pdxH, Pyridoxine/pyridoxamine 5'-phosphate oxidase (A1KLV7; by sequence model)
- Mycobacterium bovis (strain BCG / Tokyo 172 / ATCC 35737 / TMC 1019): pdxH, Pyridoxine/pyridoxamine 5'-phosphate oxidase (C1AF78; by sequence model)
- Mycobacterium leprae (strain TN): pdxH, Pyridoxine/pyridoxamine 5'-phosphate oxidase (O33065; by sequence model)
- Mycobacterium sp. (strain JLS): pdxH, Pyridoxine/pyridoxamine 5'-phosphate oxidase (A3Q628; by sequence model)
- Mycobacterium sp. (strain KMS): pdxH, Pyridoxine/pyridoxamine 5'-phosphate oxidase (A1ULM8; by sequence model)
- Mycobacterium sp. (strain MCS): pdxH, Pyridoxine/pyridoxamine 5'-phosphate oxidase (Q1B3H2; by sequence model)
- Mycobacterium tuberculosis (strain ATCC 25177 / H37Ra): pdxH, Pyridoxine/pyridoxamine 5'-phosphate oxidase (A5U5V8; by sequence model)
- Mycobacterium tuberculosis (strain CDC 1551 / Oshkosh): pdxH, Pyridoxine/pyridoxamine 5'-phosphate oxidase (P9WIJ0; by sequence model)
- Mycolicibacterium gilvum (strain PYR-GCK) (Mycobacterium gilvum (strain PYR-GCK)): pdxH, Pyridoxine/pyridoxamine 5'-phosphate oxidase (A4T792; by sequence model)
- Mycolicibacterium paratuberculosis (strain ATCC BAA-968 / K-10) (Mycobacterium paratuberculosis): pdxH, Pyridoxine/pyridoxamine 5'-phosphate oxidase (Q742K7; by sequence model)
- Mycolicibacterium smegmatis (strain ATCC 700084 / mc(2)155) (Mycobacterium smegmatis): pdxH, Pyridoxine/pyridoxamine 5'-phosphate oxidase (A0R420; by sequence model)
- Mycolicibacterium vanbaalenii (strain DSM 7251 / JCM 13017 / BCRC 16820 / KCTC 9966 / NRRL B-24157 / PYR-1) (Mycobacterium vanbaalenii): pdxH, Pyridoxine/pyridoxamine 5'-phosphate oxidase (A1TF46; by sequence model)
- Myxococcus xanthus: pdxH, Pyridoxine/pyridoxamine 5'-phosphate oxidase (P21159; by sequence model)
- Myxococcus xanthus (strain DK1622): pdxH, Pyridoxine/pyridoxamine 5'-phosphate oxidase (Q1DCS1; by sequence model)
- Neisseria gonorrhoeae (strain ATCC 700825 / FA 1090): pdxH, Pyridoxine/pyridoxamine 5'-phosphate oxidase (Q5F8V2; by sequence model)
- Neisseria gonorrhoeae (strain NCCP11945): pdxH, Pyridoxine/pyridoxamine 5'-phosphate oxidase (B4RM90; by sequence model)
- Neisseria meningitidis serogroup A / serotype 4A (strain DSM 15465 / Z2491): pdxH, Pyridoxine/pyridoxamine 5'-phosphate oxidase (Q9JTZ1; by sequence model)
- Neisseria meningitidis serogroup B (strain ATCC BAA-335 / MC58): pdxH, Pyridoxine/pyridoxamine 5'-phosphate oxidase (Q9JYZ5; by sequence model)
- Neisseria meningitidis serogroup C (strain 053442): pdxH, Pyridoxine/pyridoxamine 5'-phosphate oxidase (A9M007; by sequence model)
- Neisseria meningitidis serogroup C / serotype 2a (strain ATCC 700532 / DSM 15464 / FAM18): pdxH, Pyridoxine/pyridoxamine 5'-phosphate oxidase (A1KUI2; by sequence model)
- Nitrobacter hamburgensis (strain DSM 10229 / NCIMB 13809 / X14): pdxH, Pyridoxine/pyridoxamine 5'-phosphate oxidase (Q1QQ51; by sequence model)
- Nitrobacter winogradskyi (strain ATCC 25391 / DSM 10237 / CIP 104748 / NCIMB 11846 / Nb-255): pdxH, Pyridoxine/pyridoxamine 5'-phosphate oxidase (Q3SV02; by sequence model)
- Nocardia farcinica (strain IFM 10152): pdxH, Pyridoxine/pyridoxamine 5'-phosphate oxidase (Q5Z236; by sequence model)
- Nocardioides sp. (strain ATCC BAA-499 / JS614): pdxH, Pyridoxine/pyridoxamine 5'-phosphate oxidase (A1SEM4; by sequence model)
- Nostoc punctiforme (strain ATCC 29133 / PCC 73102): pdxH, Pyridoxine/pyridoxamine 5'-phosphate oxidase (B2IX27; by sequence model)
- Nostoc sp. (strain PCC 7120 / SAG 25.82 / UTEX 2576): pdxH, Pyridoxine/pyridoxamine 5'-phosphate oxidase (Q8YXG5; by sequence model)
- Novosphingobium aromaticivorans (strain ATCC 700278 / DSM 12444 / CCUG 56034 / CIP 105152 / NBRC 16084 / F199): pdxH, Pyridoxine/pyridoxamine 5'-phosphate oxidase (Q2GCC6; by sequence model)
- Paraburkholderia phymatum (strain DSM 17167 / CIP 108236 / LMG 21445 / STM815) (Burkholderia phymatum): pdxH, Pyridoxine/pyridoxamine 5'-phosphate oxidase (B2JDT0; by sequence model)
- Paraburkholderia phytofirmans (strain DSM 17436 / LMG 22146 / PsJN) (Burkholderia phytofirmans): pdxH, Pyridoxine/pyridoxamine 5'-phosphate oxidase (B2SY78; by sequence model)
- Paraburkholderia xenovorans (strain LB400): pdxH, Pyridoxine/pyridoxamine 5'-phosphate oxidase (Q13UP6; by sequence model)
- Paracidovorax citrulli (strain AAC00-1) (Acidovorax citrulli): pdxH, Pyridoxine/pyridoxamine 5'-phosphate oxidase (A1TQY3; by sequence model)
- Paracoccus denitrificans (strain Pd 1222): pdxH, Pyridoxine/pyridoxamine 5'-phosphate oxidase (A1B0C6; by sequence model)
- Paramagnetospirillum magneticum (strain ATCC 700264 / AMB-1) (Magnetospirillum magneticum): pdxH, Pyridoxine/pyridoxamine 5'-phosphate oxidase (Q2W8Y5; by sequence model)
- Parvibaculum lavamentivorans (strain DS-1 / DSM 13023 / NCIMB 13966): pdxH, Pyridoxine/pyridoxamine 5'-phosphate oxidase (A7HR80; by sequence model)
- Pectobacterium atrosepticum (strain SCRI 1043 / ATCC BAA-672) (Erwinia carotovora subsp. atroseptica): pdxH, Pyridoxine/pyridoxamine 5'-phosphate oxidase (Q6D5V3; by sequence model)
- Pelagibacter ubique (strain HTCC1062): pdxH, Pyridoxine/pyridoxamine 5'-phosphate oxidase (Q4FN05; by sequence model)
- Photobacterium profundum (strain SS9): pdxH, Pyridoxine/pyridoxamine 5'-phosphate oxidase (Q6LFS0; by sequence model)
- Photorhabdus laumondii subsp. laumondii (strain DSM 15139 / CIP 105565 / TT01) (Photorhabdus luminescens subsp. laumondii): pdxH, Pyridoxine/pyridoxamine 5'-phosphate oxidase (Q7N3W5; by sequence model)
- Polaromonas naphthalenivorans (strain CJ2): pdxH, Pyridoxine/pyridoxamine 5'-phosphate oxidase (A1VRL0; by sequence model)
- Polaromonas sp. (strain JS666 / ATCC BAA-500): pdxH, Pyridoxine/pyridoxamine 5'-phosphate oxidase (Q126S5; by sequence model)
- Polynucleobacter asymbioticus (strain DSM 18221 / CIP 109841 / QLW-P1DMWA-1) (Polynucleobacter necessarius subsp. asymbioticus): pdxH, Pyridoxine/pyridoxamine 5'-phosphate oxidase (A4SWL7; by sequence model)
- Porphyromonas gingivalis (strain ATCC 33277 / DSM 20709 / CIP 103683 / JCM 12257 / NCTC 11834 / 2561): pdxH, Pyridoxine/pyridoxamine 5'-phosphate oxidase (B2RHS7; by sequence model)
- Porphyromonas gingivalis (strain ATCC BAA-308 / W83): pdxH, Pyridoxine/pyridoxamine 5'-phosphate oxidase (Q7MU50; by sequence model)
- Prochlorococcus marinus (strain MIT 9303): pdxH, Pyridoxine/pyridoxamine 5'-phosphate oxidase (A2CDU4; by sequence model)
- Prochlorococcus marinus (strain MIT 9313): pdxH, Pyridoxine/pyridoxamine 5'-phosphate oxidase (Q7V3Y6; by sequence model)
- Proteus mirabilis (strain HI4320): pdxH, Pyridoxine/pyridoxamine 5'-phosphate oxidase (B4EWL7; by sequence model)
- Pseudoalteromonas atlantica (strain T6c / ATCC BAA-1087): pdxH, Pyridoxine/pyridoxamine 5'-phosphate oxidase (Q15R35; by sequence model)
- Pseudoalteromonas translucida (strain TAC 125): pdxH, Pyridoxine/pyridoxamine 5'-phosphate oxidase (Q3IDP4; by sequence model)
- Pseudomonas aeruginosa (strain ATCC 15692 / DSM 22644 / CIP 104116 / JCM 14847 / LMG 12228 / 1C / PRS 101 / PAO1): pdxH, Pyridoxine/pyridoxamine 5'-phosphate oxidase (Q9I4S5; by sequence model)
- Pseudomonas aeruginosa (strain LESB58): pdxH, Pyridoxine/pyridoxamine 5'-phosphate oxidase (B7UXE2; by sequence model)
- Pseudomonas aeruginosa (strain UCBPP-PA14): pdxH, Pyridoxine/pyridoxamine 5'-phosphate oxidase (Q02IL5; by sequence model)
- Pseudomonas entomophila (strain DSM 28517 / CCUG 61470 / CECT 7985 / L48): pdxH, Pyridoxine/pyridoxamine 5'-phosphate oxidase (Q1IDT9; by sequence model)
- Pseudomonas fluorescens (strain ATCC BAA-477 / NRRL B-23932 / Pf-5): pdxH, Pyridoxine/pyridoxamine 5'-phosphate oxidase (Q4KH71; by sequence model)
- Pseudomonas fluorescens (strain Pf0-1): pdxH, Pyridoxine/pyridoxamine 5'-phosphate oxidase (Q3KGY4; by sequence model)
- Pseudomonas fluorescens (strain SBW25): pdxH, Pyridoxine/pyridoxamine 5'-phosphate oxidase (C3K863; by sequence model)
- Pseudomonas paraeruginosa (strain DSM 24068 / PA7) (Pseudomonas aeruginosa (strain PA7)): pdxH, Pyridoxine/pyridoxamine 5'-phosphate oxidase (A6V9E9; by sequence model)
- Pseudomonas putida (strain ATCC 47054 / DSM 6125 / CFBP 8728 / NCIMB 11950 / KT2440): pdxH, Pyridoxine/pyridoxamine 5'-phosphate oxidase (Q88NS5; by sequence model)
- Pseudomonas putida (strain ATCC 700007 / DSM 6899 / JCM 31910 / BCRC 17059 / LMG 24140 / F1): pdxH, Pyridoxine/pyridoxamine 5'-phosphate oxidase (A5VZL6; by sequence model)
- Pseudomonas putida (strain GB-1): pdxH, Pyridoxine/pyridoxamine 5'-phosphate oxidase (B0KUA9; by sequence model)
- Pseudomonas putida (strain W619): pdxH, Pyridoxine/pyridoxamine 5'-phosphate oxidase (B1J1C4; by sequence model)
- Pseudomonas savastanoi pv. phaseolicola (strain 1448A / Race 6) (Pseudomonas syringae pv. phaseolicola (strain 1448A / Race 6)): pdxH, Pyridoxine/pyridoxamine 5'-phosphate oxidase (Q48LQ7; by sequence model)
- Pseudomonas syringae pv. syringae (strain B728a): pdxH, Pyridoxine/pyridoxamine 5'-phosphate oxidase (Q4ZPN9; by sequence model)
- Pseudomonas syringae pv. tomato (strain ATCC BAA-871 / DC3000): pdxH, Pyridoxine/pyridoxamine 5'-phosphate oxidase (Q87XR0; by sequence model)
- Psychrobacter arcticus (strain DSM 17307 / VKM B-2377 / 273-4): pdxH, Pyridoxine/pyridoxamine 5'-phosphate oxidase (Q4FS02; by sequence model)
- Psychrobacter cryohalolentis (strain ATCC BAA-1226 / DSM 17306 / VKM B-2378 / K5): pdxH, Pyridoxine/pyridoxamine 5'-phosphate oxidase (Q1QC15; by sequence model)
- Psychrobacter sp. (strain PRwf-1): pdxH, Pyridoxine/pyridoxamine 5'-phosphate oxidase (A5WEW5; by sequence model)
- Psychromonas ingrahamii (strain DSM 17664 / CCUG 51855 / 37): pdxH, Pyridoxine/pyridoxamine 5'-phosphate oxidase (A1SUY2; by sequence model)
- Ralstonia nicotianae (strain ATCC BAA-1114 / GMI1000) (Ralstonia solanacearum): pdxH2, Pyridoxine/pyridoxamine 5'-phosphate oxidase 2 (Q8XS03; by sequence model); pdxH1, Pyridoxine/pyridoxamine 5'-phosphate oxidase 1 (Q8Y1C3; by sequence model)
- Ralstonia pickettii (strain 12J): pdxH, Pyridoxine/pyridoxamine 5'-phosphate oxidase (B2U826; by sequence model)
- Rhizobium etli (strain ATCC 51251 / DSM 11541 / JCM 21823 / NBRC 15573 / CFN 42): pdxH, Pyridoxine/pyridoxamine 5'-phosphate oxidase (Q2KBN4; by sequence model)
- Rhizobium etli (strain CIAT 652): pdxH, Pyridoxine/pyridoxamine 5'-phosphate oxidase (B3PSA1; by sequence model)
- Rhizobium johnstonii (strain DSM 114642 / LMG 32736 / 3841) (Rhizobium leguminosarum bv. viciae): pdxH, Pyridoxine/pyridoxamine 5'-phosphate oxidase (Q1MKJ4; by sequence model)
- Rhizobium leguminosarum bv. trifolii (strain WSM2304): pdxH, Pyridoxine/pyridoxamine 5'-phosphate oxidase (B5ZSU2; by sequence model)
- Rhizobium meliloti (strain 1021) (Ensifer meliloti) (Sinorhizobium meliloti): pdxH, Pyridoxine/pyridoxamine 5'-phosphate oxidase (Q92RH8; by sequence model)
- Rhizobium rhizogenes (strain K84 / ATCC BAA-868) (Agrobacterium radiobacter): pdxH, Pyridoxine/pyridoxamine 5'-phosphate oxidase (B9JAN3; by sequence model)
- Rhizorhabdus wittichii (strain DSM 6014 / CCUG 31198 / JCM 15750 / NBRC 105917 / EY 4224 / RW1) (Sphingomonas wittichii): pdxH, Pyridoxine/pyridoxamine 5'-phosphate oxidase (A5VFM5; by sequence model)
- Rhodococcus jostii (strain RHA1): pdxH, Pyridoxine/pyridoxamine 5'-phosphate oxidase (Q0S6R1; by sequence model)
- Rhodopirellula baltica (strain DSM 10527 / NCIMB 13988 / SH1): pdxH, Pyridoxine/pyridoxamine 5'-phosphate oxidase (Q7UKQ9; by sequence model)
- Rhodopseudomonas palustris (strain ATCC BAA-98 / CGA009): pdxH, Pyridoxine/pyridoxamine 5'-phosphate oxidase (Q6NAI9; by sequence model)
- Rhodopseudomonas palustris (strain BisA53): pdxH, Pyridoxine/pyridoxamine 5'-phosphate oxidase (Q07HS0; by sequence model)
- Rhodopseudomonas palustris (strain BisB18): pdxH, Pyridoxine/pyridoxamine 5'-phosphate oxidase (Q21A86; by sequence model)
- Rhodopseudomonas palustris (strain BisB5): pdxH, Pyridoxine/pyridoxamine 5'-phosphate oxidase (Q13BJ4; by sequence model)
- Rhodopseudomonas palustris (strain HaA2): pdxH, Pyridoxine/pyridoxamine 5'-phosphate oxidase (Q2J0U5; by sequence model)
- Rhodopseudomonas palustris (strain TIE-1): pdxH, Pyridoxine/pyridoxamine 5'-phosphate oxidase (B3QIK5; by sequence model)
- Rhodospirillum rubrum (strain ATCC 11170 / ATH 1.1.1 / DSM 467 / LMG 4362 / NCIMB 8255 / S1): pdxH, Pyridoxine/pyridoxamine 5'-phosphate oxidase (Q2RR21; by sequence model)
- Rippkaea orientalis (strain PCC 8801 / RF-1) (Cyanothece sp. (strain PCC 8801)): pdxH, Pyridoxine/pyridoxamine 5'-phosphate oxidase (B7JZR4; by sequence model)
- Roseobacter denitrificans (strain ATCC 33942 / OCh 114) (Erythrobacter sp. (strain OCh 114)) (Roseobacter denitrificans): pdxH, Pyridoxine/pyridoxamine 5'-phosphate oxidase (Q163Z1; by sequence model)
- Rubrobacter xylanophilus (strain DSM 9941 / JCM 11954 / NBRC 16129 / PRD-1): pdxH, Pyridoxine/pyridoxamine 5'-phosphate oxidase (Q1ATH8; by sequence model)
- Ruegeria pomeroyi (strain ATCC 700808 / DSM 15171 / DSS-3) (Silicibacter pomeroyi): pdxH, Pyridoxine/pyridoxamine 5'-phosphate oxidase (Q5LRI7; by sequence model)
- Ruegeria sp. (strain TM1040) (Silicibacter sp.): pdxH, Pyridoxine/pyridoxamine 5'-phosphate oxidase (Q1GHI5; by sequence model)
- Ruthia magnifica subsp. Calyptogena magnifica: pdxH, Pyridoxine/pyridoxamine 5'-phosphate oxidase (A1AW86; by sequence model)
- Saccharomyces cerevisiae (strain ATCC 204508 / S288c) (Baker's yeast): PDX3, Pyridoxamine 5'-phosphate oxidase (P38075)
- Saccharophagus degradans (strain 2-40 / ATCC 43961 / DSM 17024): pdxH, Pyridoxine/pyridoxamine 5'-phosphate oxidase (Q21IG1; by sequence model)
- Saccharopolyspora erythraea (strain ATCC 11635 / DSM 40517 / JCM 4748 / NBRC 13426 / NCIMB 8594 / NRRL 2338): pdxH, Pyridoxine/pyridoxamine 5'-phosphate oxidase (A4F7G2; by sequence model)
- Salinibacter ruber (strain DSM 13855 / M31): pdxH, Pyridoxine/pyridoxamine 5'-phosphate oxidase (Q2S544; by sequence model)
- Salinispora arenicola (strain CNS-205): pdxH, Pyridoxine/pyridoxamine 5'-phosphate oxidase (A8M0C0; by sequence model)
- Salmonella agona (strain SL483): pdxH, Pyridoxine/pyridoxamine 5'-phosphate oxidase (B5F6J9; by sequence model)
- Salmonella choleraesuis (strain SC-B67): pdxH, Pyridoxine/pyridoxamine 5'-phosphate oxidase (Q57PI9; by sequence model)
- Salmonella dublin (strain CT_02021853): pdxH, Pyridoxine/pyridoxamine 5'-phosphate oxidase (B5FIF5; by sequence model)
- Salmonella enteritidis PT4 (strain P125109): pdxH, Pyridoxine/pyridoxamine 5'-phosphate oxidase (B5QV11; by sequence model)
- Salmonella gallinarum (strain 287/91 / NCTC 13346): pdxH, Pyridoxine/pyridoxamine 5'-phosphate oxidase (B5RAL1; by sequence model)
- Salmonella heidelberg (strain SL476): pdxH, Pyridoxine/pyridoxamine 5'-phosphate oxidase (B4THC5; by sequence model)
- Salmonella newport (strain SL254): pdxH, Pyridoxine/pyridoxamine 5'-phosphate oxidase (B4T585; by sequence model)
- Salmonella paratyphi A (strain AKU_12601): pdxH, Pyridoxine/pyridoxamine 5'-phosphate oxidase (B5BKC1; by sequence model)
- Salmonella paratyphi A (strain ATCC 9150 / SARB42): pdxH, Pyridoxine/pyridoxamine 5'-phosphate oxidase (Q5PIK6; by sequence model)
- Salmonella paratyphi B (strain ATCC BAA-1250 / SPB7): pdxH, Pyridoxine/pyridoxamine 5'-phosphate oxidase (A9N035; by sequence model)
- Salmonella paratyphi C (strain RKS4594): pdxH, Pyridoxine/pyridoxamine 5'-phosphate oxidase (C0Q5T4; by sequence model)
- Salmonella schwarzengrund (strain CVM19633): pdxH, Pyridoxine/pyridoxamine 5'-phosphate oxidase (B4TV07; by sequence model)
- Salmonella typhi: pdxH, Pyridoxine/pyridoxamine 5'-phosphate oxidase (Q8Z6Q2; by sequence model)
- Salmonella typhimurium (strain LT2 / SGSC1412 / ATCC 700720): pdxH, Pyridoxine/pyridoxamine 5'-phosphate oxidase (Q8ZPM9; by sequence model)
- Schizosaccharomyces pombe (strain 972 / ATCC 24843) (Fission yeast): SPAC1093.02, Probable pyridoxamine 5'-phosphate oxidase (Q9UTQ1)
- Serratia proteamaculans (strain 568): pdxH, Pyridoxine/pyridoxamine 5'-phosphate oxidase (A8GDX9; by sequence model)
- Shewanella amazonensis (strain ATCC BAA-1098 / SB2B): pdxH, Pyridoxine/pyridoxamine 5'-phosphate oxidase (A1S710; by sequence model)
- Shewanella baltica (strain OS155 / ATCC BAA-1091): pdxH, Pyridoxine/pyridoxamine 5'-phosphate oxidase (A3D3G4; by sequence model)
- Shewanella baltica (strain OS185): pdxH, Pyridoxine/pyridoxamine 5'-phosphate oxidase (A6WM67; by sequence model)
- Shewanella baltica (strain OS195): pdxH, Pyridoxine/pyridoxamine 5'-phosphate oxidase (A9KY72; by sequence model)
- Shewanella baltica (strain OS223): pdxH, Pyridoxine/pyridoxamine 5'-phosphate oxidase (B8EAI0; by sequence model)
- Shewanella denitrificans (strain OS217 / ATCC BAA-1090 / DSM 15013): pdxH, Pyridoxine/pyridoxamine 5'-phosphate oxidase (Q12LW9; by sequence model)
- Shewanella frigidimarina (strain NCIMB 400): pdxH, Pyridoxine/pyridoxamine 5'-phosphate oxidase (Q083L3; by sequence model)
- Shewanella halifaxensis (strain HAW-EB4): pdxH, Pyridoxine/pyridoxamine 5'-phosphate oxidase (B0TQX6; by sequence model)
- Shewanella loihica (strain ATCC BAA-1088 / PV-4): pdxH, Pyridoxine/pyridoxamine 5'-phosphate oxidase (A3QDE1; by sequence model)
- Shewanella oneidensis (strain ATCC 700550 / JCM 31522 / CIP 106686 / LMG 19005 / NCIMB 14063 / MR-1): pdxH, Pyridoxine/pyridoxamine 5'-phosphate oxidase (Q8ED71; by sequence model)
- Shewanella pealeana (strain ATCC 700345 / ANG-SQ1): pdxH, Pyridoxine/pyridoxamine 5'-phosphate oxidase (A8H5G0; by sequence model)
- Shewanella putrefaciens (strain CN-32 / ATCC BAA-453): pdxH, Pyridoxine/pyridoxamine 5'-phosphate oxidase (A4Y5Z1; by sequence model)
- Shewanella sediminis (strain HAW-EB3): pdxH, Pyridoxine/pyridoxamine 5'-phosphate oxidase (A8FWJ0; by sequence model)
- Shewanella sp. (strain ANA-3): pdxH, Pyridoxine/pyridoxamine 5'-phosphate oxidase (A0KVP0; by sequence model)
- Shewanella sp. (strain MR-4): pdxH, Pyridoxine/pyridoxamine 5'-phosphate oxidase (Q0HJY0; by sequence model)
- Shewanella sp. (strain MR-7): pdxH, Pyridoxine/pyridoxamine 5'-phosphate oxidase (Q0HW76; by sequence model)
- Shewanella sp. (strain W3-18-1): pdxH, Pyridoxine/pyridoxamine 5'-phosphate oxidase (A1RKK6; by sequence model)
- Shewanella woodyi (strain ATCC 51908 / MS32): pdxH, Pyridoxine/pyridoxamine 5'-phosphate oxidase (B1KRD7; by sequence model)
- Shigella boydii serotype 18 (strain CDC 3083-94 / BS512): pdxH, Pyridoxine/pyridoxamine 5'-phosphate oxidase (B2U2D8; by sequence model)
- Shigella boydii serotype 4 (strain Sb227): pdxH, Pyridoxine/pyridoxamine 5'-phosphate oxidase (Q320Z5; by sequence model)
- Shigella dysenteriae serotype 1 (strain Sd197): pdxH, Pyridoxine/pyridoxamine 5'-phosphate oxidase (Q32FD5; by sequence model)
- Shigella flexneri: pdxH, Pyridoxine/pyridoxamine 5'-phosphate oxidase (P0AFI8; by sequence model)
- Shigella flexneri serotype 5b (strain 8401): pdxH, Pyridoxine/pyridoxamine 5'-phosphate oxidase (Q0T4D9; by sequence model)
- Shigella sonnei (strain Ss046): pdxH, Pyridoxine/pyridoxamine 5'-phosphate oxidase (Q3Z1Z4; by sequence model)
- Sinorhizobium fredii (strain NBRC 101917 / NGR234): pdxH, Pyridoxine/pyridoxamine 5'-phosphate oxidase (C3MHI2; by sequence model)
- Sinorhizobium medicae (strain WSM419) (Ensifer medicae): pdxH, Pyridoxine/pyridoxamine 5'-phosphate oxidase (A6U6T5; by sequence model)
- Sodalis glossinidius (strain morsitans): pdxH, Pyridoxine/pyridoxamine 5'-phosphate oxidase (Q2NT03; by sequence model)
- Sphingopyxis alaskensis (strain DSM 13593 / LMG 18877 / RB2256) (Sphingomonas alaskensis): pdxH, Pyridoxine/pyridoxamine 5'-phosphate oxidase (Q1GVE7; by sequence model)
- Streptomyces avermitilis (strain ATCC 31267 / DSM 46492 / JCM 5070 / NBRC 14893 / NCIMB 12804 / NRRL 8165 / MA-4680): pdxH, Pyridoxine/pyridoxamine 5'-phosphate oxidase (Q82GN9; by sequence model)
- Streptomyces coelicolor (strain ATCC BAA-471 / A3(2) / M145): pdxH, Pyridoxine/pyridoxamine 5'-phosphate oxidase (Q9K3V7; by sequence model)
- Stutzerimonas stutzeri (strain A1501) (Pseudomonas stutzeri): pdxH, Pyridoxine/pyridoxamine 5'-phosphate oxidase (A4VJR0; by sequence model)
- Synechocystis sp. (strain ATCC 27184 / PCC 6803 / Kazusa): pdxH, Pyridoxine/pyridoxamine 5'-phosphate oxidase (P74211; by sequence model)
- Teredinibacter turnerae (strain ATCC 39867 / T7901): pdxH, Pyridoxine/pyridoxamine 5'-phosphate oxidase (C5BN92; by sequence model)
- Thermobifida fusca (strain YX): pdxH, Pyridoxine/pyridoxamine 5'-phosphate oxidase (Q47TD1; by sequence model)
- Thermosynechococcus vestitus (strain NIES-2133 / IAM M-273 / BP-1): pdxH, Pyridoxine/pyridoxamine 5'-phosphate oxidase (Q8DLZ5; by sequence model)
- Trichormus variabilis (strain ATCC 29413 / PCC 7937) (Anabaena variabilis): pdxH, Pyridoxine/pyridoxamine 5'-phosphate oxidase (Q3MFQ5; by sequence model)
- Verminephrobacter eiseniae (strain EF01-2): pdxH, Pyridoxine/pyridoxamine 5'-phosphate oxidase (A1WL02; by sequence model)
- Vesicomyosocius okutanii subsp. Calyptogena okutanii (strain HA): pdxH, Pyridoxine/pyridoxamine 5'-phosphate oxidase (A5CX08; by sequence model)
- Vibrio atlanticus (strain LGP32) (Vibrio splendidus (strain Mel32)): pdxH, Pyridoxine/pyridoxamine 5'-phosphate oxidase (B7VPY4; by sequence model)
- Vibrio campbellii (strain ATCC BAA-1116): pdxH, Pyridoxine/pyridoxamine 5'-phosphate oxidase (A7N7P0; by sequence model)
- Vibrio cholerae serotype O1 (strain ATCC 39315 / El Tor Inaba N16961): pdxH, Pyridoxine/pyridoxamine 5'-phosphate oxidase (Q9KKM4; by sequence model)
- Vibrio cholerae serotype O1 (strain ATCC 39541 / Classical Ogawa 395 / O395): pdxH, Pyridoxine/pyridoxamine 5'-phosphate oxidase (A5F176; by sequence model)
- Vibrio cholerae serotype O1 (strain M66-2): pdxH, Pyridoxine/pyridoxamine 5'-phosphate oxidase (C3LWZ1; by sequence model)
- Vibrio parahaemolyticus serotype O3:K6 (strain RIMD 2210633): pdxH, Pyridoxine/pyridoxamine 5'-phosphate oxidase (Q87FE9; by sequence model)
- Vibrio vulnificus (strain CMCP6): pdxH, Pyridoxine/pyridoxamine 5'-phosphate oxidase (Q8D510; by sequence model)
- Vibrio vulnificus (strain YJ016): pdxH, Pyridoxine/pyridoxamine 5'-phosphate oxidase (Q7MBT9; by sequence model)
- Wigglesworthia glossinidia brevipalpis: pdxH, Pyridoxine/pyridoxamine 5'-phosphate oxidase (Q8D2L7; by sequence model)
- Wolbachia pipientis wMel: pdxH, Pyridoxine/pyridoxamine 5'-phosphate oxidase (Q73G09; by sequence model)
- Xanthobacter versatilis: pdxH, Pyridoxine/pyridoxamine 5'-phosphate oxidase (A7II77; by sequence model)
- Xanthomonas campestris pv. campestris (strain 8004): pdxH, Pyridoxine/pyridoxamine 5'-phosphate oxidase (Q4UX84; by sequence model)
- Xanthomonas campestris pv. campestris (strain ATCC 33913 / DSM 3586 / NCPPB 528 / LMG 568 / P 25): pdxH, Pyridoxine/pyridoxamine 5'-phosphate oxidase (Q8P6X5; by sequence model)
- Xanthomonas citri pv. citri (strain 306): pdxH, Pyridoxine/pyridoxamine 5'-phosphate oxidase (Q8PI89; by sequence model)
- Xanthomonas euvesicatoria pv. vesicatoria (strain 85-10) (Xanthomonas campestris pv. vesicatoria): pdxH, Pyridoxine/pyridoxamine 5'-phosphate oxidase (Q3BQS3; by sequence model)
- Xanthomonas oryzae pv. oryzae (strain KACC10331 / KXO85): pdxH, Pyridoxine/pyridoxamine 5'-phosphate oxidase (Q5H3H2; by sequence model)
- Xanthomonas oryzae pv. oryzae (strain MAFF 311018): pdxH, Pyridoxine/pyridoxamine 5'-phosphate oxidase (Q2P6C7; by sequence model)
- Xylella fastidiosa (strain 9a5c): pdxH, Pyridoxine/pyridoxamine 5'-phosphate oxidase (Q9PDP2; by sequence model)
- Xylella fastidiosa (strain Temecula1 / ATCC 700964): pdxH, Pyridoxine/pyridoxamine 5'-phosphate oxidase (Q87DU7; by sequence model)
- Yersinia enterocolitica serotype O:8 / biotype 1B (strain NCTC 13174 / 8081): pdxH, Pyridoxine/pyridoxamine 5'-phosphate oxidase (A1JNV9; by sequence model)
- Yersinia pestis: pdxH, Pyridoxine/pyridoxamine 5'-phosphate oxidase (Q8ZE19; by sequence model)
- Yersinia pestis bv. Antiqua (strain Angola): pdxH, Pyridoxine/pyridoxamine 5'-phosphate oxidase (A9QZ96; by sequence model)
- Yersinia pestis bv. Antiqua (strain Antiqua): pdxH, Pyridoxine/pyridoxamine 5'-phosphate oxidase (Q1C790; by sequence model)
- Yersinia pestis bv. Antiqua (strain Nepal516): pdxH, Pyridoxine/pyridoxamine 5'-phosphate oxidase (Q1CIM4; by sequence model)
- Yersinia pseudotuberculosis serotype I (strain IP32953): pdxH, Pyridoxine/pyridoxamine 5'-phosphate oxidase (Q66A48; by sequence model)
- Yersinia pseudotuberculosis serotype O:1b (strain IP 31758): pdxH, Pyridoxine/pyridoxamine 5'-phosphate oxidase (A7FHL9; by sequence model)
- Zymomonas mobilis subsp. mobilis (strain ATCC 31821 / ZM4 / CP4): pdxH, Pyridoxine/pyridoxamine 5'-phosphate oxidase (Q9RNP3; by sequence model)

Literature: PMID:11786019, PMID:7860596, PMID:22110704, PMID:17224143, PMID:9693059, PMID:17873088
